Organism: Escherichia coli K-12 MG1655
Source: EcoCyc 27.1

Reactions in order:
1. (R)-2-hydroxyglutarate + an oxidized electron acceptor => 2-oxoglutarate + a reduced electron acceptor (EC 1.1.99.39)
   enzyme: D-2-hydroxyglutarate dehydrogenase, encoded by ydiJ (b1687); cofactors: FAD, [FeS] iron-sulfur cluster; inhibited by Mn2+, Co2+, Zn2+, Ni2+; Km 2-oxoglutarate 83 µM; kcat 2-oxoglutarate 13.9 /s; evidence: experimental, PMID 36144368
   follows step 2
2. 2-oxoglutarate + NADH + H+ <=> (R)-2-hydroxyglutarate + NAD+ (EC 1.1.1.399)
   enzyme: 2-oxoglutarate reductase ((R)-2-hydroxyglutarate-forming), encoded by serA (b2913); inhibited by 3-phospho-hydroxypyruvate (competitive), 2-hydroxyglutarate (competitive), glycine (allosteric), L-serine (allosteric), 2-oxoglutarate (competitive), 3-phospho-D-glycerate (noncompetitive); Km 2-oxoglutarate 450 µM, (R)-2-hydroxyglutarate 370 µM, 2-oxoglutarate 88 µM; kcat 2-oxoglutarate 2.1 /s, 2-oxoglutarate 33.3 /s, (R)-2-hydroxyglutarate 0.71 /s; evidence: experimental, PMID 8550422, 9712860, 8798520, 10026144, 10852732, 12199695, 16363798, 31344342. Note: Both D- and L-2-hydroxyglutarate are substrates/products of the enzyme. The Km for D-2-hydroxyglutarate is 370 µM, while the Km for L-2-hydroxyglutarate is 2.9 mM. Kinetics and inhibitors of this reaction have been studied in detail [PMID 8550422].
   follows step 3
3. 3-phospho-D-glycerate + NAD+ <=> H+ + 3-phospho-hydroxypyruvate + NADH (EC 1.1.1.95)
   enzyme: D-3-phosphoglycerate dehydrogenase, encoded by serA (b2913); inhibited by L-serine (allosteric), glycine (allosteric); Km 3-phospho-hydroxypyruvate 68 µM, 3-phospho-hydroxypyruvate 3.2 µM, 3-phospho-D-glycerate 1200 µM; kcat 3-phospho-hydroxypyruvate 3.1 /s, 3-phospho-hydroxypyruvate 27.8 /s, 3-phospho-D-glycerate 0.55 /s; evidence: experimental, PMID 8550422, 10026144, 12199695, 18776184, 31303896, 31344342. Note: The E. coli B enzyme was first purified and extensively characterized; e.g. [PMID 4384871, 4296829, 4296830, 4361732, 234462].
4. 3-phospho-hydroxypyruvate + L-glutamate <=> 3-phospho-L-serine + 2-oxoglutarate (EC 2.6.1.52)
   enzyme: 3-phosphoserine aminotransferase, encoded by serC (b0907); cofactors: pyridoxal 5'-phosphate; Km 3-phospho-hydroxypyruvate 15 µM, 3-phospho-L-serine 17 µM; evidence: experimental, PMID 3518706, 8706854
5. 3-phospho-L-serine + H2O => L-serine + phosphate (EC 3.1.3.3; location: periplasmic space (sensu Gram-negative Bacteria), cytosol)
   enzyme: 3-phospho-L-serine phosphatase, encoded by phoA (b0383); evidence: experimental
   enzyme: phosphoserine phosphatase, encoded by serB (b4388); cofactors: Mg2+; inhibited by L-serine, fluoride; Km 3-phospho-L-serine 97 µM; kcat 3-phospho-L-serine 66 /s; evidence: experimental, PMID 14086727, 16990279. Note: The L isomer of phosphoserine is the preferred substrate [PMID 14086727]. Unfortunately, [PMID 16990279] did not specify the phosphoserine isomer used in their assay.
   enzyme: 3-phosphoserine phosphatase, encoded by aphA (b4055); evidence: experimental, PMID 9011040

Genes (6): ydiJ, serA, serC, phoA, serB, aphA

Pathway name: L-serine biosynthesis

Identifier: SERSYN-PWY-1
Pathway class: Serine Biosynthesis
Part of: superpathway of L-serine and glycine biosynthesis I; superpathway of sulfate assimilation and cysteine biosynthesis
Linked pathways: 3-phospho-L-serine -> cryptic phosphonate/phosphate ABC transporter
Evidence: experimental
References: PMID 23417802

Summary:
Serine biosynthesis is a major metabolic pathway in E. coli. Its end product, serine, is not only used in protein synthesis, but also as a precursor for the biosynthesis of glycine, cysteine, tryptophan, and phospholipids. In addition, it directly or indirectly serves as a source of one-carbon units for the biosynthesis of various compounds.

Regulation of the pathway is mainly accomplished by feedback inhibition of the enzyme that catalyzes the first committed step, phosphoglycerate dehydrogenase. The second enzyme in the pathway, 3-phosphoserine aminotransferase, requires pyridoxal 5'-phosphate as a cofactor and is also required for the biosynthesis of pyridoxal 5'-phosphate itself. Thus the cell must ensure that the supply of pyridoxal 5'-phosphate is adequate. Little biochemical work has been done on the final enzyme of the pathway, phosphoserine phosphatase.

Review: Stauffer, G., Regulation of Serine, Glycine, and One-Carbon Biosynthesis. Module 3.6.1.2,
